Dexamethasone (part 38 of 41)
Homo sapiens, Comparative Toxicogenomics Database, MeSH D003907

- [Rosiglitazone co-treated with Biotin co-treated with Pantothenic Acid co-treated with Dexamethasone co-treated with INS1 protein co-treated with 1-Methyl-3-isobutylxanthine co-treated with Thyroxine co-treated with TF protein] affects cellular lipid metabolic process, in Adipocytes, Cells, Cultured (PMID 34323617)
- [[Rosiglitazone co-treated with Biotin co-treated with Pantothenic Acid co-treated with Dexamethasone co-treated with INS1 protein co-treated with 1-Methyl-3-isobutylxanthine co-treated with Thyroxine co-treated with TF protein] affects cellular lipid metabolic process] which results in increased abundance of Lipids, in Adipocytes, Cells, Cultured (PMID 34323617)
- afuresertib promotes the reaction [[pomalidomide co-treated with Dexamethasone] results in decreased cellular metabolic process], in Blood, Cell Line, Tumor (PMID 29928335)
- Dexamethasone promotes the reaction [Etoposide results in decreased cellular metabolic process], in A549 Cells (PMID 35866224)
- Dexamethasone promotes the reaction [PKF115-584 results in decreased cellular metabolic process], in Myeloid Cells, Cell Line, Tumor (PMID 17452641)
- Dexamethasone promotes the reaction [[S63845 results in increased susceptibility to pitavastatin] which results in decreased cellular metabolic process], in Plasma Cells, Cell Line, Tumor (PMID 37956312)
- Dexamethasone promotes the reaction [[S63845 results in increased susceptibility to Simvastatin] which results in decreased cellular metabolic process], in Plasma Cells, Cell Line, Tumor (PMID 37956312)
- Dexamethasone promotes the reaction [[venetoclax results in increased susceptibility to pitavastatin] which results in decreased cellular metabolic process], in Plasma Cells, Cell Line, Tumor (PMID 37956312)
- Dexamethasone promotes the reaction [[venetoclax results in increased susceptibility to Simvastatin] which results in decreased cellular metabolic process], in Plasma Cells, Cell Line, Tumor (PMID 37956312)
- Dexamethasone results in increased cellular metabolic process, in Kidney Tubules, Proximal, Cell Line, Transformed (PMID 31076804)
- [Lenalidomide co-treated with Dexamethasone] promotes the reaction [afuresertib results in decreased cellular metabolic process], in Blood, Cell Line, Tumor (PMID 29928335)
- NR3C1 protein affects the reaction [Dexamethasone promotes the reaction [[S63845 results in increased susceptibility to pitavastatin] which results in decreased cellular metabolic process]], in Plasma Cells, Cell Line, Tumor (PMID 37956312)
- NR3C1 protein affects the reaction [Dexamethasone promotes the reaction [[S63845 results in increased susceptibility to Simvastatin] which results in decreased cellular metabolic process]], in Plasma Cells, Cell Line, Tumor (PMID 37956312)
- NR3C1 protein affects the reaction [Dexamethasone promotes the reaction [[venetoclax results in increased susceptibility to pitavastatin] which results in decreased cellular metabolic process]], in Plasma Cells, Cell Line, Tumor (PMID 37956312)
- NR3C1 protein affects the reaction [Dexamethasone promotes the reaction [[venetoclax results in increased susceptibility to Simvastatin] which results in decreased cellular metabolic process]], in Plasma Cells, Cell Line, Tumor (PMID 37956312)
- NR3C1 protein affects the reaction [[S63845 results in increased susceptibility to Dexamethasone] which results in decreased cellular metabolic process], in Plasma Cells, Cell Line, Tumor (PMID 37956312)
- NR3C1 protein affects the reaction [[venetoclax results in increased susceptibility to Dexamethasone] which results in decreased cellular metabolic process], in Plasma Cells, Cell Line, Tumor (PMID 37956312)
- [pomalidomide co-treated with Dexamethasone] promotes the reaction [afuresertib results in decreased cellular metabolic process], in Blood, Cell Line, Tumor (PMID 29928335)
- [pomalidomide co-treated with Dexamethasone] results in decreased cellular metabolic process, in Blood, Cell Line, Tumor (PMID 29928335)
- [S63845 results in increased susceptibility to Dexamethasone] which results in decreased cellular metabolic process, in Plasma Cells, Cell Line, Tumor (PMID 37956312)
- [venetoclax results in increased susceptibility to Dexamethasone] which results in decreased cellular metabolic process, in Plasma Cells, Cell Line, Tumor (PMID 37956312)
- bisphenol AF inhibits the reaction [[INS protein co-treated with 1-Methyl-3-isobutylxanthine co-treated with Dexamethasone co-treated with Rosiglitazone] results in increased cellular respiration], in Cells, Cultured (PMID 31596606)
- [INS protein co-treated with 1-Methyl-3-isobutylxanthine co-treated with Dexamethasone co-treated with Rosiglitazone] results in increased cellular respiration, in Cells, Cultured (PMID 31596606)
- [Cholesterol co-treated with LDLR protein] inhibits the reaction [[Dexamethasone affects cholesterol metabolic process] which results in increased secretion of Cholesterol], in Hep G2 Cells (PMID 32234517)
- Dexamethasone affects cholesterol metabolic process, in Hep G2 Cells (PMID 32234517)
- [Dexamethasone affects cholesterol metabolic process] which results in increased abundance of Cholesterol, in Hep G2 Cells, Intracellular Space (PMID 32234517)
- [Dexamethasone affects cholesterol metabolic process] which results in increased secretion of Cholesterol, in Hep G2 Cells (PMID 32234517)
- [LDLR protein co-treated with Cholesterol] promotes the reaction [[Dexamethasone affects cholesterol metabolic process] which results in increased abundance of Cholesterol], in Hep G2 Cells, Intracellular Space (PMID 32234517)
- MIR148A mRNA affects the reaction [[Dexamethasone affects cholesterol metabolic process] which results in increased secretion of Cholesterol], in Hep G2 Cells (PMID 32234517)
- [MIR148A mRNA co-treated with Cholesterol] affects the reaction [[Dexamethasone affects cholesterol metabolic process] which results in increased abundance of Cholesterol], in Hep G2 Cells, Intracellular Space (PMID 32234517)
- Dexamethasone results in increased chondrocyte hypertrophy, in Knee Joint, Chondrocytes, Cells, Cultured (PMID 27608943)
- [Dexamethasone results in increased expression of COL10A1 protein] which results in increased chondrocyte hypertrophy, in Knee Joint, Chondrocytes, Cells, Cultured (PMID 27608943)
- bafilomycin A1 inhibits the reaction [Dexamethasone results in decreased DNA biosynthetic process], in Hepatocytes, Cell Line (PMID 33359579)
- Dexamethasone results in decreased DNA biosynthetic process, in Hepatocytes, Cell Line (PMID 33359579)
- Dexamethasone results in increased DNA catabolic process, in A549 Cells (PMID 35866224)
- FASN protein inhibits the reaction [[INS protein co-treated with 1-Methyl-3-isobutylxanthine co-treated with Dexamethasone] affects energy derivation by oxidation of organic compounds], in Myocytes, Cardiac, Cells, Cultured (PMID 26670611)
- PEBP1 protein inhibits the reaction [[INS protein co-treated with 1-Methyl-3-isobutylxanthine co-treated with Dexamethasone] affects energy derivation by oxidation of organic compounds], in Myocytes, Cardiac, Cells, Cultured (PMID 26670611)
- PPARG protein inhibits the reaction [[INS protein co-treated with 1-Methyl-3-isobutylxanthine co-treated with Dexamethasone] affects energy derivation by oxidation of organic compounds], in Myocytes, Cardiac, Cells, Cultured (PMID 26670611)
- Protein Kinase Inhibitors inhibits the reaction [FASN protein inhibits the reaction [[INS protein co-treated with 1-Methyl-3-isobutylxanthine co-treated with Dexamethasone] affects energy derivation by oxidation of organic compounds]], in Myocytes, Cardiac, Cells, Cultured (PMID 26670611)
- Protein Kinase Inhibitors inhibits the reaction [PPARG protein inhibits the reaction [[INS protein co-treated with 1-Methyl-3-isobutylxanthine co-treated with Dexamethasone] affects energy derivation by oxidation of organic compounds]], in Myocytes, Cardiac, Cells, Cultured (PMID 26670611)
- [Dexamethasone results in decreased histone H3-K27 acetylation] which results in increased epigenetic regulation of gene expression, in Leukocytes, Mononuclear (PMID 35246761)
- [Dexamethasone results in decreased histone H3-K27 acetylation] which results in increased epigenetic regulation of gene expression, in Adrenal Cortex, Cell Line, Tumor (PMID 35246761)
- [[Dexamethasone results in decreased histone H3-K27 acetylation] which results in increased epigenetic regulation of gene expression] which results in decreased expression of NR5A1 mRNA, in Leukocytes, Mononuclear (PMID 35246761)
- [[Dexamethasone results in decreased histone H3-K27 acetylation] which results in increased epigenetic regulation of gene expression] which results in decreased expression of NR5A1 mRNA, in Adrenal Cortex, Cell Line, Tumor (PMID 35246761)
- HDAC5 protein promotes the reaction [[Dexamethasone results in decreased histone H3-K27 acetylation] which results in increased epigenetic regulation of gene expression], in Adrenal Cortex, Cell Line, Tumor (PMID 35246761)
- HDAC5 protein promotes the reaction [[[Dexamethasone results in decreased histone H3-K27 acetylation] which results in increased epigenetic regulation of gene expression] which results in decreased expression of NR5A1 mRNA], in Adrenal Cortex, Cell Line, Tumor (PMID 35246761)
- NR3C1 protein promotes the reaction [[Dexamethasone results in decreased histone H3-K27 acetylation] which results in increased epigenetic regulation of gene expression], in Adrenal Cortex, Cell Line, Tumor (PMID 35246761)
- NR3C1 protein promotes the reaction [[[Dexamethasone results in decreased histone H3-K27 acetylation] which results in increased epigenetic regulation of gene expression] which results in decreased expression of NR5A1 mRNA], in Adrenal Cortex, Cell Line, Tumor (PMID 35246761)
- Dexamethasone inhibits the reaction [Vancomycin results in decreased export across plasma membrane], in Kidney Tubules, Proximal, Cell Line, Transformed (PMID 28549670)
- Dexamethasone inhibits the reaction [[Vancomycin results in decreased export across plasma membrane] which results in increased export of calcein AM], in Kidney Tubules, Proximal, Cell Line, Transformed (PMID 28549670)
- [1-Methyl-3-isobutylxanthine co-treated with Dexamethasone co-treated with Indomethacin co-treated with INS protein] results in increased fat cell differentiation, in Endometrium, Mesenchymal Stem Cells, Cells, Cultured (PMID 28298639)
- [[1-Methyl-3-isobutylxanthine co-treated with Dexamethasone co-treated with Indomethacin co-treated with INS protein] results in increased fat cell differentiation] which results in increased expression of FABP4 mRNA, in Endometrium, Mesenchymal Stem Cells, Cells, Cultured (PMID 28298639)
- [[1-Methyl-3-isobutylxanthine co-treated with Dexamethasone co-treated with Indomethacin co-treated with INS protein] results in increased fat cell differentiation] which results in increased expression of PPARG mRNA, in Endometrium, Mesenchymal Stem Cells, Cells, Cultured (PMID 28298639)
- [[1-Methyl-3-isobutylxanthine co-treated with Dexamethasone co-treated with Indomethacin co-treated with INS protein] results in increased fat cell differentiation] which results in increased lipid droplet formation, in Endometrium, Mesenchymal Stem Cells, Cells, Cultured (PMID 28298639)
- [1-Methyl-3-isobutylxanthine co-treated with Dexamethasone co-treated with INS protein] results in increased fat cell differentiation, in 3T3-L1 Cells (PMID 28528971, 30408883)
- [1-Methyl-3-isobutylxanthine co-treated with Dexamethasone co-treated with INS protein] results in increased fat cell differentiation, in Adipose Tissue, Mesenchymal Stem Cells, Cells, Cultured (PMID 33836827)
- [1-Methyl-3-isobutylxanthine co-treated with INS protein co-treated with Dexamethasone] results in increased fat cell differentiation, in 3T3-L1 Cells (PMID 28437481)
- [[1-Methyl-3-isobutylxanthine co-treated with INS protein co-treated with Dexamethasone] results in increased fat cell differentiation] which results in increased lipid droplet formation, in 3T3-L1 Cells (PMID 28437481)
- 2-chloro-5-nitrobenzanilide inhibits the reaction [[1-Methyl-3-isobutylxanthine co-treated with Dexamethasone co-treated with INS protein] results in increased fat cell differentiation], in 3T3-L1 Cells (PMID 28528971)
- 4'-methoxychalcone analog inhibits the reaction [2-chloro-5-nitrobenzanilide inhibits the reaction [[1-Methyl-3-isobutylxanthine co-treated with Dexamethasone co-treated with INS protein] results in increased fat cell differentiation]], in 3T3-L1 Cells (PMID 28528971)
- 4'-methoxychalcone analog inhibits the reaction [TNF protein inhibits the reaction [[1-Methyl-3-isobutylxanthine co-treated with Dexamethasone co-treated with INS protein] results in increased fat cell differentiation]], in 3T3-L1 Cells (PMID 28528971)
- 4'-methoxychalcone analog promotes the reaction [[1-Methyl-3-isobutylxanthine co-treated with Dexamethasone co-treated with INS protein] results in increased fat cell differentiation], in 3T3-L1 Cells (PMID 28528971)
- [Biotin co-treated with Pantothenic Acid co-treated with Dexamethasone co-treated with INS1 protein co-treated with 1-Methyl-3-isobutylxanthine co-treated with Thyroxine co-treated with TF protein] results in increased fat cell differentiation, in Adipocytes, Cells, Cultured (PMID 34323617)
- bisphenol A promotes the reaction [[1-Methyl-3-isobutylxanthine co-treated with Dexamethasone co-treated with INS protein] results in increased fat cell differentiation], in 3T3-L1 Cells (PMID 30408883)
- [Dexamethasone co-treated with 1-Methyl-3-isobutylxanthine co-treated with Indomethacin] results in increased fat cell differentiation, in Bone Marrow, Mesenchymal Stem Cells, Cells, Cultured (PMID 30738844)
- [Dexamethasone co-treated with 1-Methyl-3-isobutylxanthine co-treated with INS protein] results in increased fat cell differentiation, in Adipose Tissue, Stem Cells, Cells, Cultured (PMID 33865937, 35736896)
- [Dexamethasone co-treated with 1-Methyl-3-isobutylxanthine co-treated with INS protein] results in increased fat cell differentiation, in Bone Marrow, Mesenchymal Stem Cells, Cells, Cultured (PMID 34864131)
- [Dexamethasone co-treated with 1-Methyl-3-isobutylxanthine co-treated with INS protein] results in increased fat cell differentiation, in Mesenchymal Stem Cells, Cells, Cultured (PMID 38048832)
- Dexamethasone results in increased fat cell differentiation, in Adipocytes (PMID 24418828)
- Dexamethasone results in increased fat cell differentiation, in Cells, Cultured (PMID 24418828)
- [Glucose co-treated with Dexamethasone co-treated with 1-Methyl-3-isobutylxanthine co-treated with INS1 protein] results in increased fat cell differentiation, in Bone Marrow, Mesenchymal Stem Cells, Cells, Cultured (PMID 32407875)
- [[Glucose co-treated with Dexamethasone co-treated with 1-Methyl-3-isobutylxanthine co-treated with INS1 protein] results in increased fat cell differentiation] which results in increased lipid droplet formation, in Bone Marrow, Mesenchymal Stem Cells, Cells, Cultured (PMID 32407875)
- [INS protein co-treated with 1-Methyl-3-isobutylxanthine co-treated with Dexamethasone co-treated with Rosiglitazone] results in increased fat cell differentiation, in Cells, Cultured (PMID 31596606)
- [INS protein co-treated with Dexamethasone co-treated with 1-Methyl-3-isobutylxanthine co-treated with Indomethacin] results in increased fat cell differentiation, in Subcutaneous Fat, Cells, Cultured (PMID 28628672)
- Mifepristone inhibits the reaction [Dexamethasone results in increased fat cell differentiation], in Adipocytes (PMID 24418828)
- Mifepristone inhibits the reaction [Dexamethasone results in increased fat cell differentiation], in Cells, Cultured (PMID 24418828)
- [Rosiglitazone co-treated with 1-Methyl-3-isobutylxanthine co-treated with Dexamethasone co-treated with Hydrocortisone co-treated with Triiodothyronine co-treated with TF protein co-treated with INS protein] results in increased fat cell differentiation, in Adipose Tissue (PMID 26504594)
- [Rosiglitazone co-treated with TF protein co-treated with INS protein co-treated with Dexamethasone co-treated with 1-Methyl-3-isobutylxanthine co-treated with Hydrocortisone co-treated with Triiodothyronine] results in increased fat cell differentiation, in Mesenchymal Stem Cells (PMID 33476690)
- Rosiglitazone inhibits the reaction [2-chloro-5-nitrobenzanilide inhibits the reaction [[1-Methyl-3-isobutylxanthine co-treated with Dexamethasone co-treated with INS protein] results in increased fat cell differentiation]], in 3T3-L1 Cells (PMID 28528971)
- FASN protein inhibits the reaction [[INS protein co-treated with 1-Methyl-3-isobutylxanthine co-treated with Dexamethasone] results in increased fatty acid beta-oxidation], in Myocytes, Cardiac, Cells, Cultured (PMID 26670611)
- PEBP1 protein inhibits the reaction [[INS protein co-treated with 1-Methyl-3-isobutylxanthine co-treated with Dexamethasone] results in increased fatty acid beta-oxidation], in Myocytes, Cardiac, Cells, Cultured (PMID 26670611)
- PPARG protein inhibits the reaction [[INS protein co-treated with 1-Methyl-3-isobutylxanthine co-treated with Dexamethasone] results in increased fatty acid beta-oxidation], in Myocytes, Cardiac, Cells, Cultured (PMID 26670611)
- Protein Kinase Inhibitors inhibits the reaction [FASN protein inhibits the reaction [[INS protein co-treated with 1-Methyl-3-isobutylxanthine co-treated with Dexamethasone] results in increased fatty acid beta-oxidation]], in Myocytes, Cardiac, Cells, Cultured (PMID 26670611)
- Protein Kinase Inhibitors inhibits the reaction [PPARG protein inhibits the reaction [[INS protein co-treated with 1-Methyl-3-isobutylxanthine co-treated with Dexamethasone] results in increased fatty acid beta-oxidation]], in Myocytes, Cardiac, Cells, Cultured (PMID 26670611)
- [acetyl methyl tetramethyl tetralin co-treated with Biotin co-treated with Pantothenic Acid co-treated with Dexamethasone co-treated with INS1 protein co-treated with 1-Methyl-3-isobutylxanthine co-treated with Thyroxine co-treated with TF protein] affects fatty acid transport, in Adipocytes, Cells, Cultured (PMID 34323617)
- [[acetyl methyl tetramethyl tetralin co-treated with Biotin co-treated with Pantothenic Acid co-treated with Dexamethasone co-treated with INS1 protein co-treated with 1-Methyl-3-isobutylxanthine co-treated with Thyroxine co-treated with TF protein] affects fatty acid transport] which results in decreased import of Fatty Acids, in Adipocytes, Cells, Cultured (PMID 34323617)
- Dexamethasone affects fatty acid transport, in Hep G2 Cells (PMID 35589016)
- [Dexamethasone affects fatty acid transport] results in increased uptake of [Oleic Acid co-treated with Palmitic Acid], in Hep G2 Cells (PMID 35589016)
- [Dexamethasone affects fatty acid transport] which results in increased uptake of 4,4-difluoro-5,7-dimethyl-4-bora-3a,4a-diaza-s-indacene-3-hexadecanoic acid, in Hep G2 Cells (PMID 35589016)
- Mifepristone inhibits the reaction [[Dexamethasone affects fatty acid transport] results in increased uptake of [Oleic Acid co-treated with Palmitic Acid]], in Hep G2 Cells (PMID 35589016)
- Mifepristone inhibits the reaction [[Dexamethasone affects fatty acid transport] which results in increased uptake of 4,4-difluoro-5,7-dimethyl-4-bora-3a,4a-diaza-s-indacene-3-hexadecanoic acid], in Hep G2 Cells (PMID 35589016)
- [quinoxyfen co-treated with Biotin co-treated with Pantothenic Acid co-treated with Dexamethasone co-treated with INS1 protein co-treated with 1-Methyl-3-isobutylxanthine co-treated with Thyroxine co-treated with TF protein] affects fatty acid transport, in Adipocytes, Cells, Cultured (PMID 34323617)
- [[quinoxyfen co-treated with Biotin co-treated with Pantothenic Acid co-treated with Dexamethasone co-treated with INS1 protein co-treated with 1-Methyl-3-isobutylxanthine co-treated with Thyroxine co-treated with TF protein] affects fatty acid transport] which results in decreased import of Fatty Acids, in Adipocytes, Cells, Cultured (PMID 34323617)
- [Rosiglitazone co-treated with Biotin co-treated with Pantothenic Acid co-treated with Dexamethasone co-treated with INS1 protein co-treated with 1-Methyl-3-isobutylxanthine co-treated with Thyroxine co-treated with TF protein] affects fatty acid transport, in Adipocytes, Cells, Cultured (PMID 34323617)
- [[Rosiglitazone co-treated with Biotin co-treated with Pantothenic Acid co-treated with Dexamethasone co-treated with INS1 protein co-treated with 1-Methyl-3-isobutylxanthine co-treated with Thyroxine co-treated with TF protein] affects fatty acid transport] which results in increased import of Fatty Acids, in Adipocytes, Cells, Cultured (PMID 34323617)
- Dexamethasone results in increased glutathione transferase activity, in Hep G2 Cells (PMID 28483492)
- [Rosiglitazone co-treated with TF protein co-treated with INS protein co-treated with Dexamethasone co-treated with 1-Methyl-3-isobutylxanthine co-treated with Hydrocortisone co-treated with Triiodothyronine] affects glycerol metabolic process, in Mesenchymal Stem Cells (PMID 33476690)
- [[Rosiglitazone co-treated with TF protein co-treated with INS protein co-treated with Dexamethasone co-treated with 1-Methyl-3-isobutylxanthine co-treated with Hydrocortisone co-treated with Triiodothyronine] affects glycerol metabolic process] which results in decreased abundance of Glycerol, in Mesenchymal Stem Cells (PMID 33476690)
- Rosmarinic Acid inhibits the reaction [[[Rosiglitazone co-treated with TF protein co-treated with INS protein co-treated with Dexamethasone co-treated with 1-Methyl-3-isobutylxanthine co-treated with Hydrocortisone co-treated with Triiodothyronine] affects glycerol metabolic process] which results in decreased abundance of Glycerol], in Mesenchymal Stem Cells (PMID 33476690)
- FASN protein inhibits the reaction [[INS protein co-treated with 1-Methyl-3-isobutylxanthine co-treated with Dexamethasone] results in decreased glycolytic process], in Myocytes, Cardiac, Cells, Cultured (PMID 26670611)
- PEBP1 protein inhibits the reaction [[INS protein co-treated with 1-Methyl-3-isobutylxanthine co-treated with Dexamethasone] results in decreased glycolytic process], in Myocytes, Cardiac, Cells, Cultured (PMID 26670611)
- PPARG protein inhibits the reaction [[INS protein co-treated with 1-Methyl-3-isobutylxanthine co-treated with Dexamethasone] results in decreased glycolytic process], in Myocytes, Cardiac, Cells, Cultured (PMID 26670611)
- Protein Kinase Inhibitors inhibits the reaction [FASN protein inhibits the reaction [[INS protein co-treated with 1-Methyl-3-isobutylxanthine co-treated with Dexamethasone] results in decreased glycolytic process]], in Myocytes, Cardiac, Cells, Cultured (PMID 26670611)
- Protein Kinase Inhibitors inhibits the reaction [PPARG protein inhibits the reaction [[INS protein co-treated with 1-Methyl-3-isobutylxanthine co-treated with Dexamethasone] results in decreased glycolytic process]], in Myocytes, Cardiac, Cells, Cultured (PMID 26670611)
- Dexamethasone results in increased glycosylation, in Hep G2 Cells (PMID 8392465)
- Dexamethasone results in decreased histamine secretion mediated by immunoglobulin, in Basophils, Cells, Cultured (PMID 6180017)
- Dexamethasone results in decreased histone H3-K27 acetylation, in Leukocytes, Mononuclear (PMID 35246761)
- Dexamethasone results in decreased histone H3-K27 acetylation, in Adrenal Cortex, Cell Line, Tumor (PMID 35246761)
- HDAC5 protein promotes the reaction [Dexamethasone results in decreased histone H3-K27 acetylation], in Adrenal Cortex, Cell Line, Tumor (PMID 35246761)
- NR3C1 protein promotes the reaction [Dexamethasone results in decreased histone H3-K27 acetylation], in Adrenal Cortex, Cell Line, Tumor (PMID 35246761)
- Dexamethasone inhibits the reaction [Lipopolysaccharides results in increased leukocyte adhesion to vascular endothelial cell], in Human Umbilical Vein Endothelial Cells (PMID 32679256)
- [1-Methyl-3-isobutylxanthine co-treated with Dexamethasone co-treated with INS protein] results in increased lipid biosynthetic process, in 3T3-L1 Cells (PMID 30408883)
- bisphenol AF metabolite promotes the reaction [[1-Methyl-3-isobutylxanthine co-treated with Dexamethasone co-treated with INS protein] results in increased lipid biosynthetic process], in 3T3-L1 Cells (PMID 30408883)
- [bisphenol AF metabolite promotes the reaction [[1-Methyl-3-isobutylxanthine co-treated with Dexamethasone co-treated with INS protein] results in increased lipid biosynthetic process]] which results in increased expression of ADIPOQ mRNA, in 3T3-L1 Cells (PMID 30408883)
- [bisphenol AF metabolite promotes the reaction [[1-Methyl-3-isobutylxanthine co-treated with Dexamethasone co-treated with INS protein] results in increased lipid biosynthetic process]] which results in increased expression of FABP4 mRNA, in 3T3-L1 Cells (PMID 30408883)
- bisphenol AF promotes the reaction [[1-Methyl-3-isobutylxanthine co-treated with Dexamethasone co-treated with INS protein] results in increased lipid biosynthetic process], in 3T3-L1 Cells (PMID 30408883)
- [bisphenol AF promotes the reaction [[1-Methyl-3-isobutylxanthine co-treated with Dexamethasone co-treated with INS protein] results in increased lipid biosynthetic process]] which results in increased expression of CEBPA mRNA, in 3T3-L1 Cells (PMID 30408883)
- bisphenol A promotes the reaction [[1-Methyl-3-isobutylxanthine co-treated with Dexamethasone co-treated with INS protein] results in increased lipid biosynthetic process], in 3T3-L1 Cells (PMID 30408883)
- [bisphenol A promotes the reaction [[1-Methyl-3-isobutylxanthine co-treated with Dexamethasone co-treated with INS protein] results in increased lipid biosynthetic process]] which results in increased expression of ADIPOQ mRNA, in 3T3-L1 Cells (PMID 30408883)
- [bisphenol A promotes the reaction [[1-Methyl-3-isobutylxanthine co-treated with Dexamethasone co-treated with INS protein] results in increased lipid biosynthetic process]] which results in increased expression of CEBPA mRNA, in 3T3-L1 Cells (PMID 30408883)
- [bisphenol A promotes the reaction [[1-Methyl-3-isobutylxanthine co-treated with Dexamethasone co-treated with INS protein] results in increased lipid biosynthetic process]] which results in increased expression of FABP4 mRNA, in 3T3-L1 Cells (PMID 30408883)
- Dexamethasone results in increased lipid biosynthetic process, in Thigh, Adult Stem Cells, Cells, Cultured (PMID 27003841)
- Dexamethasone results in increased lipid biosynthetic process, in Abdomen, Adult Stem Cells, Cells, Cultured (PMID 27003841)
- Mifepristone inhibits the reaction [Dexamethasone results in increased lipid biosynthetic process], in Thigh, Adult Stem Cells, Cells, Cultured (PMID 27003841)
- Mifepristone inhibits the reaction [Dexamethasone results in increased lipid biosynthetic process], in Abdomen, Adult Stem Cells, Cells, Cultured (PMID 27003841)
- [1-Methyl-3-isobutylxanthine co-treated with Dexamethasone co-treated with Indomethacin co-treated with INS protein] results in increased lipid droplet formation, in Endometrium, Mesenchymal Stem Cells, Cells, Cultured (PMID 28298639)
- [1-Methyl-3-isobutylxanthine co-treated with Dexamethasone co-treated with INS protein] results in increased lipid droplet formation, in Adipose Tissue, Mesenchymal Stem Cells, Cells, Cultured (PMID 33836827)
- [1-Methyl-3-isobutylxanthine co-treated with INS protein co-treated with Dexamethasone] results in increased lipid droplet formation, in 3T3-L1 Cells (PMID 28437481)
- avobenzone promotes the reaction [[Dexamethasone co-treated with 1-Methyl-3-isobutylxanthine co-treated with INS protein] results in increased lipid droplet formation], in Bone Marrow, Mesenchymal Stem Cells, Cells, Cultured (PMID 31016361)
- avobenzone promotes the reaction [[Glucose co-treated with Dexamethasone co-treated with 1-Methyl-3-isobutylxanthine co-treated with INS1 protein] results in increased lipid droplet formation], in Bone Marrow, Mesenchymal Stem Cells, Cells, Cultured (PMID 32407875)
- bisphenol A promotes the reaction [[Dexamethasone co-treated with 1-Methyl-3-isobutylxanthine co-treated with INS protein] results in increased lipid droplet formation], in Bone Marrow, Mesenchymal Stem Cells, Cells, Cultured (PMID 31016361)
- bisphenol F promotes the reaction [[Dexamethasone co-treated with 1-Methyl-3-isobutylxanthine co-treated with INS protein] results in increased lipid droplet formation], in Adipose Tissue, Stem Cells, Cells, Cultured, Intracellular Space (PMID 33865937)
- bisphenol S promotes the reaction [[Dexamethasone co-treated with 1-Methyl-3-isobutylxanthine co-treated with INS protein] results in increased lipid droplet formation], in Adipose Tissue, Stem Cells, Cells, Cultured, Intracellular Space (PMID 33865937)
- butylbenzyl phthalate promotes the reaction [[Dexamethasone co-treated with 1-Methyl-3-isobutylxanthine co-treated with INS protein] results in increased lipid droplet formation], in Bone Marrow, Mesenchymal Stem Cells, Cells, Cultured (PMID 31016361, 34864131)
- butylbenzyl phthalate promotes the reaction [[Glucose co-treated with Dexamethasone co-treated with 1-Methyl-3-isobutylxanthine co-treated with INS1 protein] results in increased lipid droplet formation], in Bone Marrow, Mesenchymal Stem Cells, Cells, Cultured (PMID 32407875)
- butylparaben promotes the reaction [[Dexamethasone co-treated with 1-Methyl-3-isobutylxanthine co-treated with INS protein] results in increased lipid droplet formation], in Bone Marrow, Mesenchymal Stem Cells, Cells, Cultured (PMID 31016361)
- [Dexamethasone co-treated with 1-Methyl-3-isobutylxanthine co-treated with Indomethacin] results in increased lipid droplet formation, in Bone Marrow, Mesenchymal Stem Cells, Cells, Cultured (PMID 30738844)
